# Glycine regulon

Organism: Mycobacterium marinum M
Source: RegPrecise 3
Regulator type: RNA regulatory element
Size: 6 genes in 2 operons
Method: comparative genomics reconstruction; positions are relative to the first gene's start codon

Regulated operons:
- gcvB-gcvT-gcvH-glyA2-sdaA. Element: TTGACGCGACGCGGG... at -253 (score 55.7); CCGAGGCGACTCTGG... at -165 (score 36.1). Genes: gcvB (MMAR_0211): Glycine dehydrogenase [decarboxylating] (glycine cleavage system P protein) (EC 1.4.4.2); gcvT (MMAR_0210): Aminomethyltransferase (glycine cleavage system T protein) (EC 2.1.2.10); gcvH (MMAR_0209): Glycine cleavage system H protein; glyA2 (MMAR_0208): Serine hydroxymethyltransferase (EC 2.1.2.1); sdaA (MMAR_0207): L-serine dehydratase (EC 4.3.1.17).
- gcvB. Element: GTTCTCGTGCGGGAG... at -289 (score 55.8); TGCCTCTGGAAAGCG... at -189 (score 27.8). Genes: gcvB (MMAR_2708): Glycine dehydrogenase [decarboxylating] (glycine cleavage system P protein) (EC 1.4.4.2).

Biological process: Glycine metabolism
Effector: Glycine
Regulator family: RF00504
Regulog: Glycine - Mycobacteriaceae
